Organism: Homo sapiens
Source: HGNC, mainclass

Members (6):
- BAG1, BAG2, BAG3, BAG4, BAG5, BAG6

Category: BAG cochaperones